UGT1A2P (Homo sapiens): relations recorded in Comparative Toxicogenomics Database

UGT1A2P is affected by benzo[a]pyrene [PMID 32234424].